A compound

## Properties
* Formula: C21H42N2O5PR

## Reactions
* CMP-2-aminoethylphosphonate + N-Acylsphingosine <=> this compound + CMP (R04921, EC 2.7.8.-)

## Pathways
* Phosphonate and phosphinate metabolism (map00440)
* Sphingolipid metabolism (map00600)
* Metabolic pathways (map01100)

## Classification
* Lipids > SP  Sphingolipids > SP04 Phosphonosphingolipids

Name of this compound: Ceramide 2-aminoethylphosphonate
KEGG compound C05681
Also called: Ceramide ciliatine

## Comment
* Generic compound in reaction hierarchy

## Cross-references
* PubChem: 7988
* LIPIDMAPS: LMSP04000000
